D-Glyceraldehyde (cpd00448) in ModelSEED biochemistry

formula C3H6O3, charge 0, mass 90.0; SMILES O=C[C@H](O)CO; InChIKey MNQZXJOMYWMBOU-VKHMYHEASA-N

Synonyms: (2R)-2,3-dihydroxypropanal; D-(+)-glyceraldehyde; D-2,3-dihydroxypropanal; D-2,3-dihydroxypropionaldehyde; D-aldotriose; D-glycerose; GLYCERALDEHYDE; alpha,beta-dihydroxypropionaldehyde

KEGG C00577; MetaCyc GLYCERALD; ChEBI 17378; BiGG glyald

Formed in:
- D-fructose-1-phosphate <=> Glycerone-phosphate + D-Glyceraldehyde (rxn01870, EC 4.1.2.13)
- D-Glyceraldehyde [inside] <=> D-Glyceraldehyde [outside] (rxn08635)
- 2-keto-3-deoxygluconate <=> Pyruvate + D-Glyceraldehyde (rxn15750, EC 4.1.2.-, 4.1.2.51)
- H2O [inside] + ATP [inside] + D-Glyceraldehyde [outside] => ADP [inside] + Phosphate [inside] + H+ [inside] + D-Glyceraldehyde [inside] (rxn18458, EC 3.6.3.17)
- 2-Oxopropanal + D-fructose-1-phosphate <=> D-Glyceraldehyde + 6-deoxy-5-ketofructose 1-phosphate (rxn23417, EC 2.2.1.-, 2.2.1.11)
- H+ [outside] + D-Glyceraldehyde [outside] <=> H+ [inside] + D-Glyceraldehyde [inside] (rxn29642)
- 2-Dehydro-3-deoxy-D-galactonate <=> Pyruvate + D-Glyceraldehyde (rxn40366)
- H2O + Glyceraldehyde3-phosphate <=> Phosphate + D-Glyceraldehyde (rxn42840)
Consumed in:
- NADH + H+ + D-Glyceraldehyde => NAD + Glycerol (rxn00763, EC 1.1.1.-, 1.1.1.1)
- NADPH + H+ + D-Glyceraldehyde => NADP + Glycerol (rxn00765, EC 1.1.1.2, 1.1.1.21)
- ATP + D-Glyceraldehyde <=> ADP + H+ + Glyceraldehyde3-phosphate (rxn00780, EC 2.7.1.28)
- H2O + NAD + D-Glyceraldehyde => NADH + 2 H+ + Glycerate (rxn01286, EC 1.2.1.3)
- H2O + D-Glyceraldehyde + Oxidizedferredoxin <=> 3 H+ + Glycerate + Reducedferredoxin (rxn14108, EC 1.2.7.5)
- H2O + D-Glyceraldehyde + A <=> Glycerate + AH2 (rxn40156, EC 1.2.99.8)
- H2O + NADP + D-Glyceraldehyde => NADPH + 2 H+ + Glycerate (rxn40365, EC 1.2.1.89)
- H2O + D-Glyceraldehyde + Acceptor <=> H+ + Glycerate + Donor-H2 (rxn41376, EC 1.2.99.8)
- H2O + D-Glyceraldehyde + Sulfur-Acceptors <=> 3 H+ + Glycerate + Donor-H2 (rxn50460)